Type: protein family
Organism: Homo sapiens

Targets:
1. [this protein family] up-regulates Chemotaxis (phenotype) (indirect). PMID 15526160
2. [this protein family] up-regulates Degranulation (phenotype) (indirect). PMID 16470226
3. [this protein family] up-regulates the activity of KCND3 by phosphorylation at Tyr108. PMID 22198508
4. [this protein family] up-regulates the activity of KLF16 by phosphorylation at Tyr10. PMID 22203677
5. [this protein family] up-regulates the quantity of SLC24A2 by phosphorylation at Tyr364. PMID 23431067

Regulator: SRC_kinase_family
Identifier: SIGNOR-PF32
Members: LCK, FYN, YES1, LYN, HCK, FGR, SRC, FRK, BLK